Operon: ymjA
Species: Escherichia coli K-12 MG1655
Database: RegulonDB 14.5
Location: 1357423-1357668, reverse strand
Promoter sequences: the transcription start is the capital letter

Genes in order:
1. ymjA (b1295): DUF2543 domain-containing protein YmjA

Transcription units:
- ymjA; repressed by Nac. Weak evidence.
